Pathway: 2-deoxy-D-ribose 1-phosphate degradation
Organism: Klebsiella variicola (strain 342) (Klebsiella pneumoniae)

Class: Carbohydrate degradation

Sub-pathway: D-glyceraldehyde 3-phosphate and acetaldehyde from 2-deoxy-alpha-D-ribose 1-phosphate
Step 1 of 2: Phosphopentomutase, gene deoB (KPK_4775), UniProt B5Y275, EC 5.4.2.7
  2-deoxy-alpha-D-ribose 1-phosphate = 2-deoxy-D-ribose 5-phosphate [RHEA:27658]
  alpha-D-ribose 1-phosphate = D-ribose 5-phosphate [RHEA:18793]
  Cofactors: Mn(2+)
  Location: Cytoplasm
  Function: Isomerase that catalyzes the conversion of deoxy-ribose 1-phosphate (dRib-1-P) and ribose 1-phosphate (Rib-1-P) to deoxy-ribose 5-phosphate (dRib-5-P) and ribose 5-phosphate (Rib-5-P), respectively.
  Evidence for the pathway: by sequence model
Step 2 of 2: Deoxyribose-phosphate aldolase, gene deoC (KPK_4777), UniProt B5Y277, EC 4.1.2.4
  2-deoxy-D-ribose 5-phosphate = D-glyceraldehyde 3-phosphate + acetaldehyde [RHEA:12821]
  Location: Cytoplasm
  Evidence for the pathway: by sequence model
